A KEGG ortholog group

Pathways:
- Virion - Lassa virus and SFTS virus (map03273)

Functional classification:
- KEGG Orthology (KO) > Brite Hierarchies > Viral protein families > Viral proteins
- Enzymes > 2. Transferases > 2.7  Transferring phosphorus-containing groups > 2.7.7  Nucleotidyltransferases > 2.7.7.48  RNA-directed RNA polymerase
- Viral proteins > -ssRNA viruses > Phenuiviridae

This ortholog is Phenuiviridae RNA-directed RNA polymerase L.
KEGG ortholog K26694
Symbol: L
EC: 2.7.7.48, 3.1.-.-

Cross-references:
- GO: 0003968

References:
- Wang W et al. The Cap-Snatching SFTSV Endonuclease Domain Is an Antiviral Target. Cell Rep 30:153-163.e5 (2020) PMID:31914382
